# FdsR regulon

Organism: Ralstonia eutropha JMP134
Source: RegPrecise 3
Regulator type: Transcription factor
Regulation mode: repressor (activator)
Size: 6 genes in 2 operons
Method: comparative genomics reconstruction; positions are relative to the first gene's start codon

Regulated operons:
- fdsG-fdsB-fdsA-fdsC-fdsD. Sites: ATATGAACAAAATAGCTTAT at -149 (score 5.5); ATAGGAAAAAAATAGCATAT at -62 (score 5.7). Genes: fdsG (Reut_A0617): NAD-dependent formate dehydrogenase (EC 1.2.1.2), gamma subunit; fdsB (Reut_A0618): NAD-dependent formate dehydrogenase (EC 1.2.1.2), beta subunit; fdsA (Reut_A0619): NAD-dependent formate dehydrogenase (EC 1.2.1.2), alpha subunit; fdsC (Reut_A0620): NAD-dependent formate dehydrogenase (EC 1.2.1.2), accessory protein; fdsD (Reut_A0621): NAD-dependent formate dehydrogenase (EC 1.2.1.2), delta subunit.
- fdsR. Sites: ATATGCTATTTTTTTCCTAT at -105 (score 5.7); ATAAGCTATTTTGTTCATAT at -18 (score 5.5). Genes: fdsR (Reut_A0616): Formate dehydrogenase transcriptional regulator FdsR, ModE family.

Biological process: Formate oxydation
Effector: Formate
Regulator family: ModE
Regulator locus tag: Reut_A0616
Regulog: FdsR - Ralstonia
